Reaction: AH2 + 3'-ketolactose = alpha-lactose + A
Not balanced or not checked.
Compounds:
- AH2 (MNXM1102421; seedM:cpd11610)
- 3'-ketolactose (MNXM1104439; chebi:27571), C12H20O11, charge 0, SMILES O=C1[C@@H](O)[C@H](O[C@H]2[C@H](O)[C@@H](O)[C@H](O)O[C@@H]2CO)O[C@H](CO)[C@@H]1O
- alpha-lactose (MNXM1104434; chebi:36219), C12H22O11, charge 0, SMILES OC[C@H]1O[C@@H](O[C@H]2[C@H](O)[C@@H](O)[C@@H](O)O[C@@H]2CO)[C@H](O)[C@@H](O)[C@H]1O
- A (MNXM35; chebi:13193), H4*, charge 0, SMILES [H][*]([H])([H])[H]

The same reaction in each source database:
- ModelSEED: LACT + A = 3-Ketolactose + AH2

Names: Lactose:(acceptor) 3-oxidoreductase; R01680; lactose:acceptor 3-oxidoreductase; glucoside 3-dehydrogenase (acceptor)
EC numbers: 1.1.99.13 (glucoside 3-dehydrogenase (acceptor))
Source identifiers: ModelSEED rxn14171
MetaNetX MNXR137872
